A lipid-related gene of Drosophila melanogaster (LIPID MAPS Proteome Database).

GO function: inositol-1,4,5-trisphosphate 3-kinase activity (IEA)
GO process: response to oxidative stress (IMP)
GO component: cytoplasm (IDA)
Domains: Inositol polyphosphate kinase

Name of this entry: IP3K1, Inositol 1,4,5-triphosphate kinase 1 (Drosophila melanogaster).